Organism: Brucella abortus (strain S19)

Sub-pathway: alpha-ribazole from 5,6-dimethylbenzimidazole
Step 1 of 2: Nicotinate-nucleotide--dimethylbenzimidazole phosphoribosyltransferase, gene cobT (BAbS19_I08270), UniProt B2S5A1, EC 2.4.2.21
  5,6-dimethylbenzimidazole + nicotinate beta-D-ribonucleotide = alpha-ribazole 5'-phosphate + nicotinate + H(+) [RHEA:11196]
  Evidence for the pathway: by sequence model

Pathway: alpha-ribazole biosynthesis (nucleoside biosynthesis) in Brucella abortus (strain S19).
